# Proline/betaine transporter (proP, Z5713, UniProt P0C0L8); also called Proline porter II, PPII

Organism: Escherichia coli K-12 MG1655
Location: Cell inner membrane; Multi-pass membrane protein
General function: Involved in transporter activity
Specific function: Proton symporter that senses osmotic shifts and responds by importing osmolytes such as proline, glycine betaine, stachydrine, pipecolic acid, ectoine and taurine. It is both an osmosensor and an osmoregulator which is available to participate early in the bacterial osmoregulatory response

## Gene Ontology
Component: cell part; integral to membrane; intrinsic to membrane; membrane; membrane part
Function: transporter activity
Process: establishment of localization; transmembrane transport; transport

## References
PMID 11258796, PMID 11206551